ID4 (inhibitor of DNA binding 4, dominant negative helix-loop-helix protein)
Signalling relations curated in SPIKE. Organism: Homo sapiens.

- Member of: IDs (family)
- Interacts with: CRK [PMID 17474147]; SRC [PMID 17474147]; HES1 [PMID 11756408]; NCK1 [PMID 17474147]; GRB2 [PMID 17474147]; PLCG1 [PMID 17474147]; PIK3R1 [PMID 17474147]